Pathway: thiamine diphosphate biosynthesis
Organism: Sulfolobus acidocaldarius (strain ATCC 33909 / DSM 639 / JCM 8929 / NBRC 15157 / NCIMB 11770)

Class: Cofactor biosynthesis

Member: Thiamine thiazole synthase, gene thi4 (Saci_0854), UniProt Q4JAF8, EC 2.4.2.59
  hydrogen sulfide + glycine + NAD(+) = ADP-5-ethyl-4-methylthiazole-2-carboxylate + nicotinamide + 3 H2O + H(+) [RHEA:55704]
  Cofactors: Fe(2+)
  Evidence for the pathway: by sequence model
Member: Phosphomethylpyrimidine synthase, gene thiC (Saci_0137), UniProt Q4JCB9, EC 4.1.99.17
  5-amino-1-(5-phospho-beta-D-ribosyl)imidazole + S-adenosyl-L-methionine = 4-amino-2-methyl-5-(phosphooxymethyl)pyrimidine + CO + 5'-deoxyadenosine + formate + L-methionine + 3 H(+) [RHEA:24840]
  Cofactors: [4Fe-4S] cluster
  Function: Catalyzes the synthesis of the hydroxymethylpyrimidine phosphate (HMP-P) moiety of thiamine from aminoimidazole ribotide (AIR) in a radical S-adenosyl-L-methionine (SAM)-dependent reaction.
  Evidence for the pathway: by sequence model
Member: Probable tRNA sulfurtransferase, gene thiI (Saci_2336), UniProt Q4J6G3, EC 2.8.1.4
  [ThiI sulfur-carrier protein]-S-sulfanyl-L-cysteine + a uridine in tRNA + 2 reduced [2Fe-2S]-[ferredoxin] + ATP + H(+) = [ThiI sulfur-carrier protein]-L-cysteine + a 4-thiouridine in tRNA + 2 oxidized [2Fe-2S]-[ferredoxin] + AMP + diphosphate [RHEA:24176]
  [ThiS sulfur-carrier protein]-C-terminal Gly-Gly-AMP + S-sulfanyl-L-cysteinyl-[cysteine desulfurase] + AH2 = [ThiS sulfur-carrier protein]-C-terminal-Gly-aminoethanethioate + L-cysteinyl-[cysteine desulfurase] + A + AMP + 2 H(+) [RHEA:43340]
  Location: Cytoplasm
  Function: Catalyzes the ATP-dependent transfer of a sulfur to tRNA to produce 4-thiouridine in position 8 of tRNAs, which functions as a near-UV photosensor. Also catalyzes the transfer of sulfur to the sulfur carrier protein ThiS, forming ThiS-thiocarboxylate. This is a step in the synthesis of thiazole, in the thiamine biosynthesis pathway. The sulfur is donated as persulfide by IscS.
  Evidence for the pathway: by sequence model
